# methionine adenosyltransferase
EC 2.5.1.6
Class: Transferases > Transferring alkyl or aryl groups, other than methyl groups > Transferring alkyl or aryl groups, other than methyl groups (only sub-subclass identified to date)
Systematic name: ATP:L-methionine S-adenosyltransferase
Also called: adenosylmethionine synthetase; ATP-methionine adenosyltransferase; methionine S-adenosyltransferase; methionine-activating enzyme; S-adenosyl-L-methionine synthetase; S-adenosylmethionine synthase; S-adenosylmethionine synthetase; AdoMet synthetase

Reaction:
ATP + L-methionine + H2O = phosphate + diphosphate + S-adenosyl-L-methionine

Reactions in KEGG:
ATP + L-Selenomethionine + H2O <=> Orthophosphate + Diphosphate + Se-Adenosylselenomethionine (R04771)
Orthophosphate + Diphosphate + S-Adenosyl-L-methionine <=> ATP + L-Methionine + H2O (R00177)

Substrates:
ATP; L-methionine; H2O

Products:
phosphate; diphosphate; S-adenosyl-L-methionine

Pathways:
Cysteine and methionine metabolism (map00270)
One carbon pool by folate (map00670)
Biosynthesis of various plant secondary metabolites (map00999)
Metabolic pathways (map01100)
Biosynthesis of secondary metabolites (map01110)

Orthologs:
S-adenosylmethionine synthetase (metK, MAT, K00789): human MAT2B, MAT1A, MAT2A; budding yeast SAM2, SAM1; Arabidopsis SAM1, MAT3, MTO3, SAM-2; E. coli metK

History:
EC 2.5.1.6 created 1961 as EC 2.4.2.13, transferred 1965 to EC 2.5.1.6

References:
CATONI GL. S-Adenosylmethionine; a new intermediate formed enzymatically from L-methionine and adenosinetriphosphate. J Biol Chem 204:403-16 (1953) PMID:13084611
CANTONI GL and DURELL J. Activation of methionine for transmethylation.  II.  The methionine-activating enzyme; studies on the mechanism of the reaction. J Biol Chem 225:1033-48 (1957) PMID:13416303
MUDD SH and CANTONI GL. Activation of methionine for transmethylation. III. The methionine-activating enzyme of Bakers' yeast. J Biol Chem 231:481-92 (1958) PMID:13538985
